mmu-miR-5130
Mus musculus, miRTarBase

Content: experimentally tested microRNA to target interactions; genes are those of the organism named

Weak evidence from HITS-CLIP, PMID 19536157 (1):
Tns4

Weak evidence from HITS-CLIP, PMID 21258322 (1):
Hcls1

Weak evidence from HITS-CLIP, PMID 23142080 (3):
- Nr3c1 (nuclear receptor subfamily 3, group C, member 1)
- Pld5 (phospholipase D family member 5)
- Zfp953 (zinc finger protein 953)
